Category: Ventricular Fibrillation
Organism: Homo sapiens
Source: DisGeNet, disease

Members (6):
1. EPO, INS, KCNE2, KCNJ8, PLAU, SCN10A